AMP biosynthesis via salvage pathway in Enterococcus faecalis (strain ATCC 700802 / V583)

Class: Purine metabolism

Sub-pathway: AMP from ADP
Step 1 of 1: Adenylate kinase, gene adk (EF_0228), UniProt Q839E3, EC 2.7.4.3
  AMP + ATP = 2 ADP [RHEA:12973]
  Location: Cytoplasm
  Evidence for the pathway: by sequence model

Sub-pathway: AMP from adenine
Step 1 of 1: Adenine phosphoribosyltransferase, gene apt (EF_1687), UniProt Q834G6, EC 2.4.2.7
  AMP + diphosphate = 5-phospho-alpha-D-ribose 1-diphosphate + adenine [RHEA:16609]
  Location: Cytoplasm
  Function: Catalyzes a salvage reaction resulting in the formation of AMP, that is energically less costly than de novo synthesis.
  Evidence for the pathway: by sequence model
